Clcn1 (MGI:MGI:88417)
Organism: Mus musculus
Type: Gene Ontology causal activity model

Annotated activities:
- Clcn1 acts causally upstream of or within chloride transport [PMID 2453798]
- Clcn1 acts causally upstream of or within neuronal action potential propagation [PMID 2453798]
Other statements:
- Clcn1 (located in sarcolemma) [PMID 7721815]